cardiolipin and phosphatidylethanolamine biosynthesis (Xanthomonas) (MetaCyc pathway; reactions matched in BKMS-react)

1. a CDP-diacylglycerol + a phosphatidylglycerol = a cardiolipin + CMP
   enzyme: cardiolipin synthase (CMP-forming) (EC 2.7.8.41) [Homo sapiens CRLS1; Mus musculus Crls1; Saccharomyces cerevisiae S288C CRD1; Arabidopsis thaliana CLS]
   note: natural substrates
   ids: KEGG R02030; MetaCyc RXN-8141; SABIO-RK 2058; BRENDA BR51131
2. CDP-diacylglycerol + ethanolamine = phosphatidylethanolamine + CMP + H+
   enzyme: no enzyme assigned
   note: natural substrates, generic
   ids: MetaCyc RXN-15544
Gene names in square brackets are Swiss-Prot proteins with that EC number.